Relations of Homo sapiens CWH43 in Comparative Toxicogenomics Database, through Pathway Commons

CWH43 is affected by 4,4'-sulfonyldiphenol [PMID 30616060, 31601247]; Arsenic [PMID 32525701]; CH-223191 [PMID 28655636]; Lactic Acid [PMID 30851411]; Vitamin E [PMID 19244175]; benzo[a]pyrene [PMID 22316170, 27901495]; fulvestrant [PMID 31601247]; progesterone [PMID 21540246]; valproic acid [PMID 19101580, 21427059].